Organism: Bos taurus
Type: enzyme
General function: Involved in nucleic acid binding

## Associated metabolites
trans-Aconitic acid

Protein: Heterogeneous nuclear ribonucleoprotein U (Scaffold attachment factor A) (gene HNRNPU, UniProt A2VDN7, BMDBP01786)